Members of one enzyme class:

- With NAD(+) or NADP(+) as acceptor
- With a cytochrome as acceptor
- With oxygen as acceptor
- With a quinone or similar compound as acceptor
- With a nitrogenous group as acceptor
- With an iron-sulfur protein as acceptor
- With a copper protein as acceptor
- With other acceptors

These make up enzyme class EC 1.7.-.-: Oxidoreductases > Acting on other nitrogenous compounds as donors.
